Reaction: PMF (MNXM01) [side 1] + tryptamine (MNXM806) [side 1] = PMF (MNXM01) [side 2] + tryptamine (MNXM806) [side 2]
Mass and charge balanced. Transport between compartments.
Compounds:
- PMF (MNXM01; mnx:PMF), H, charge 1, SMILES [H+]
- tryptamine (MNXM806; chebi:57887), C10H13N2, charge 1, SMILES [NH3+]CCC1=CNC2=CC=CC=C12

The same reaction in each source database:
- BiGG: H+ [extracellular] + Tryptamine cytosol [extracellular] = H+ [cytosol] + Tryptamine cytosol [cytosol]
- VMH: h [cytosol] + Tryptamine [cytosol] => h [extracellular] + Tryptamine [extracellular]
- VMH: h [cytosol] + Tryptamine [cytosol] => h [periplasm] + Tryptamine [periplasm]

Names: Tryptaminium Transport, Cytosol

Source identifiers: BiGG TRYPTAte, VMH TRYPTAt2, VMH TRYPTAt2pp, VMH TRYPTAte, VMH TRYPTAtepp
MetaNetX MNXR163110
